ethylphenylepoxygeranyl ether
Mus musculus, Comparative Toxicogenomics Database, MeSH C100167

Interactions in context:
- ethylphenylepoxygeranyl ether promotes the reaction [EPHX1 protein results in increased metabolism of stilbene oxide] (PMID 2043152)
- ethylphenylepoxygeranyl ether promotes the reaction [EPHX2 protein results in increased metabolism of stilbene oxide] (PMID 2043152)
